EC 2.4.1.255: protein O-GlcNAc transferase (BRENDA) (part 6 of 7)
Reaction: UDP-N-acetyl-alpha-D-glucosamine + [protein]-L-serine = UDP + [protein]-3-O-(N-acetyl-beta-D-glucosaminyl)-L-serine

Thermal stability:
- cytosolic OGT activity is stable at 24°C but was rapidly inactivated at 37°C (t1/2 = 20 min). Nuclear OGT is not inactivated at 37°C; Rattus norvegicus [Okuyama 2003]
- stress treatment, different temperatures are representative of different basal levels of thermotolerance; Chlorocebus aethiops [Zachara 2004]

Storage:
- Purified enzyme is stable and can be stored for several months at -20°C with negligible loss of activity; Rattus norvegicus [Haltiwanger 1992]

Crystal structure:
- a binary complex with UDP and a ternary complex with UDP and peptide substrate YPGGSTPVSSANMM, hanging drop vapor diffusion method; Homo sapiens [Lazarus 2011]
- cocrystallization of identified substrate peptides with OGT, derived from retinoblastoma-like protein 2 (RBL2411-422, KENPAVTPVSTA), proto-oncogene tyrosine protein kinase receptor Ret (Ret660-672, AQAFPVSYSSSGA), keratin-7 (KER77-19, SPVFTSRSAAFSC) and lamin B1 (LAMIN179-191, KLSPSPSSRVTVS). The peptide is tethered into a common binding mode by a combination of van der Waals interactions and hydrogen bonds that restrict torsional freedom in the -3 to +2 subsites only; Homo sapiens [Pathak 2015]
- hybrid quantum mechanics/molecular mechanics analysis of reaction paths using alpha-phosphate and Asp554 as the catalytic bases. The mechanism with alpha-phosphate acting as the base is favorable. The reaction has a rate-limiting free energy barrier of 23.5 kcal/mol, whereas reactions utilizing Asp554 and water-assisted alpha-phosphate have barriers of 41.7 and 40.9 kcal/mol, respectively; Homo sapiens [Kumari 2015]
- in complex with inhibitor goblin1, to 3.15 A resolution. UDP adopts the same conformation as observed in the OGT Michaelis complex and the peptide occupies the -4 to +2 subsites with a similar backbone conformation. The three-carbon linker connects the two components without introducing any strain, allowing both the UDP moiety and the peptide part of the inhibitor to adopt the optimal position in the binding site, mimicking the natural substrates; Homo sapiens [Borodkin 2014]
- in complex with UDP and GlcNAc. GtfA reveals a beta-meander add-on domain beyond the catalytic domain, which is distinct from the all-alpha-tetratricopeptide repeats in the two structure-known OGTs. This add-on domain contributes to forming an active GtfA-GtfB complex and recognizing the acceptor protein; Streptococcus pneumoniae TIGR4 [Shi 2014]
- N-terminally truncated construct starting at amino acid 353 in tetratricopeptide repeat TPR 10 (D1–35), crystallized in complex with the inhibitor/substrate analogue UDP-5S-GlcNAc, to 2.7 A resolution. The enzyme adopts the canonical OGT fold with the bilobal arrangement of two Rossmann-like domains, as well as the additional TPR-like helices (535–566) in the N-terminal of the catalytic domain. As a result, the TPRs are in close association with the glycosyltransferase domain and the catalytic site is aligned with the channel along the main axis of the TPR superhelix; Drosophila melanogaster [Mariappa 2015]
- three-dimensional structure of the protein domains I and II, conserved amino acid sequences; Homo sapiens, Arabidopsis thaliana, Rhodobacter sp. [Roos 2000]
- vapour diffusion crystallisation experiments are performed; Homo sapiens, Xanthomonas campestris pv. campestris [Dorfmueller 2011, Dorfmueller 2010]
- X-ray crystallography; Xanthomonas campestris, Homo sapiens [Clarke 2008]

Cloning:
- analysis of more than 50 of human cDNA clones and other ESTs suggest that the mammalian ogt gene encodes several splice variants; Homo sapiens [Hanover 2003]
- baculovirus expression; Rattus norvegicus [Iyer 2003]
- cloning and expression of OGT in insect cells; Homo sapiens [Golks 2007]
- expressed in Escherichia coli; Homo sapiens, Xanthomonas campestris, Danio rerio [Lubas 2000, Clarke 2008, Webster 2009, Lazarus 2006, Lazarus 2011]
- expressed in Escherichia coli and expressed in HeLa cells; Homo sapiens [Lubas 1997]
- expressed in Escherichia coli and HEK-293 cells; Homo sapiens [Iwashita 2012]
- expressed in Escherichia coli Tuner cells; Homo sapiens [Shen 2012]
- expressed in HEK-293T cells; Mus musculus [Sakaidani 2012]
- expressed in Saccharomyces cerevisiae; Homo sapiens [Cheung 2008]
- expression in Escherichia coli; Homo sapiens [Rodriguez 2015, Shi 2016]
- expression in Escherichia coli, N-terminally truncated construct starting at amino acid 353 in tetratricopeptide repeat TPR 10 (D1–352); Drosophila melanogaster [Mariappa 2015]
- expression in HeLa cells; Homo sapiens [Liu 2014]
- full length and functional human mOGT is difficult to be expressed in Escherichia coli, truncated mOGT recombinant (C-654) is constructed and expressed; Homo sapiens [Zhang 2009]
- modified with both O-GlcNAc and tyrosine phosphorylation when overexpressed in insect cells; Mus musculus [Whelan 2008]
- ncOGT, mOGT, and sOGT constructs are cloned into a modified pET-24b vector for expression as C-terminal His8 fusions. Expression in Escherichia coli; Homo sapiens [Gross 2005]
- overexpressed FLAGtagged human OGT in VSM cells; Homo sapiens [Yang 2010]
- overexpression of the Ogt gene encoding the 110 kDa alpha-subunit in Escherichia coli and transiently in HEK293 cells, DNA sequence analysis: gene Ogt is no member of a multigene family, the sequence contains multiple tandem repeats of the tetratricopeptide repeat motif; Rattus norvegicus [Kreppel 1997]
- purified recombinant 110 kDa subunit of OGTase expressed in Escherichia coli; Rattus norvegicus [Akimoto 2003]
- recombinant expression in Escherichia coli; Homo sapiens [Lazarus 2005]
- recombinant production of human sOGT and ncOGT in Escherichia coli; Homo sapiens [Dehennaut 2008]
- SEC protein expressed in Escherichia coli; Arabidopsis thaliana [Hartweck 2002]
- the mitochondrial version of human OGT is subcloned into the pSos vector in-frame with the human Sos protein; Homo sapiens [Andrali 2005]
- using the insect cell baculovirus system to overexpress p110 subunit; Rattus norvegicus [Kreppel 1999]
- when co-expressed in Escherichia coli SEC modifies PPV-CP; Arabidopsis thaliana [Scott 2006]

Purification:
- affinity chromatography, at pH 6.0-6.5; Rattus norvegicus [Haltiwanger 1992]
- gel filtration; Homo sapiens [Dehennaut 2008]
- HisTrap nickel column chromatography; Homo sapiens [Shen 2012]
- immunopurified; Rattus norvegicus [Okuyama 2003]
- Ni2+-affinity chromatography; Homo sapiens [Zhang 2009]
- nickel affinity chromatography and gel filtration; Homo sapiens [Lazarus 2011]
- nickel affinity chromatography, purified p110 subunit; Rattus norvegicus [Kreppel 1999]
- recombinant enzyme; Homo sapiens [Lubas 2000]
- two-step purification, isolation of a relatively pure complex that contains both OGT and serine/threonine phosphatases; Rattus norvegicus [Wells 2004]

Application:
- analysis (application of a high-throughput OGT assay to a library of peptides); Homo sapiens [Pathak 2015]
- analysis (metabolic labeling method to introduce the diazirine photocross-linking functional group onto O-GlcNAc residues in mammalian cells. Cells are engineered to produce diazirine-modified UDP-GlcNAc (UDP-Glc-NDAz), which is transferred to substrate proteins by endogenous OGT, producing O-GlcNDAz. Modified proteins can be covalently cross-linked to their binding partners, providing information about O-GlcNAc-dependent interactions); Homo sapiens [Rodriguez 2015]
- analysis (peptide microarray approach to discover novel OGT substrates and study its specificity); Homo sapiens [Shi 2016]
- analysis (single-well OGT enzyme assay that utilizes His6-tagged substrates, a chemoselective chemical reaction, and unpurified OGT. The high-throughput Ni-nitrilotriacetic acid plate OGT assay facilitates discovery of OGT-specific inhibitors on versatile substrates and the characterization of new enzyme variants); Homo sapiens [Kim 2014]
- medicine (pharmacological inhibition of OGT in breast cancer cells has similar anti-growth and anti-invasion effects. OGT may represent novel therapeutic targets for breast cancer); Homo sapiens [Caldwell 2010]
- medicine (the neurodegenerative disease protein ataxin-10 (Atx-10) is associated with cytoplasmic OGT p110 in the brain); Homo sapiens [Maerz 2006]

Names used:
- the short isoform of OGT (sOGT) does not glycosylate any of the substrates tested, although it retains a potentially active catalytic domain; Homo sapiens [Lazarus 2006]
- beta-N-acetylglucosaminidase; Bos taurus [Gao 2001]
- EGF domain-specific O-GlcNAc transferase; Mus musculus [Alfaro 2012, Alam 2020]
- EGF domain-specific O-linked N-acetylglucosamine transferase; Drosophila melanogaster, Homo sapiens [Mueller 2013]
- EOGT; Mus musculus, Drosophila melanogaster, Homo sapiens [Alfaro 2012, Mueller 2013, Alam 2020]
- EOGT1; Mus musculus [Sakaidani 2012]
- epidermal growth factor domain-specific O-GlcNAc transferase; Mus musculus [Alam 2020]
- glycosyltransferase OGT; Homo sapiens, Xanthomonas campestris [Martinez-Fleites 2008]
- Gtf1; Streptococcus pneumoniae TIGR4 [Shi 2014]
- GtfA; Streptococcus pneumoniae TIGR4 [Shi 2014]
- hOGT; Homo sapiens [Clarke 2008, Dorfmueller 2011]
- HsOGT; Homo sapiens [Martinez-Fleites 2008]
- human OGT; Homo sapiens [Lubas 2000, Martinez-Fleites 2008]
- mammalian OGT; Oryctolagus cuniculus [Lubas 1997]
- mOGT; Homo sapiens [Zhang 2009, Sacoman 2017]
- mOGT (contains an N-terminal mitochondrial targeting sequence, a nuclear localization motif, and 9 tetratricopeptide repeats); Homo sapiens [Hanover 2003]
- mOGT (isoform); Homo sapiens [Lazarus 2006]
- mOGT (mitochondrial OGT); Homo sapiens [Dehennaut 2008]
- mOGT (splice variant); Homo sapiens [Gross 2005]
- mOGT mitochondrial OGT; Homo sapiens [Lazarus 2005]
- N-acetylglucosamine transferase; Homo sapiens [Sakabe 2010]
- N-acetylglucosamine-peptide N-acetylglucosaminyltransferase; Rattus norvegicus [Konrad 2001]
- N-acetylglucosaminyltransferase; Homo sapiens [Golks 2007]
- ncOGT; Mus musculus, Homo sapiens [Cheung 2008, Kim 2014]
- ncOGT (isoform); Homo sapiens [Lazarus 2006]
- ncOGT (lacks the mitochondrial targeting motif but contains 3 additional tetratricopeptide repeats (a total of 12)); Homo sapiens [Hanover 2003]
- ncOGT (splice variant); Homo sapiens [Gross 2005]
- nuclear cytoplasmic OGT; Homo sapiens [Kim 2014]
- nucleocytoplasmic glycosyltransferase; Homo sapiens, Arabidopsis thaliana, Rhodobacter sp. [Roos 2000]
- nucleocytoplasmic OGT; Homo sapiens [Hanover 2003]
- O-GlcNAc protein; Chlorocebus aethiops [Zachara 2004]
- O-GlcNAc transferase; Rattus norvegicus, Homo sapiens, Nicotiana benthamiana, Arabidopsis thaliana, Xanthomonas campestris, Mus musculus, Danio rerio, Bos taurus, Xanthomonas campestris pv. campestris [Haltiwanger 1992, Kreppel 1997, Konrad 2001, Andrali 2005, Akimoto 2003, Wells 2004, Chen 2005, Scott 2006, Dehennaut 2008, Clarke 2008, Whelan 2008, Martinez-Fleites 2008, Akimoto 2001, Yang 2010, Webster 2009, Lazarus 2006, Lima 2010, Gross 2005, Kreppel 1999, Gao 2001, Iyer 2003, Okuyama 2003, Caldwell 2010, Dorfmueller 2011, Dorfmueller 2010]
- O-GlcNAc transferase; further papers [Sakabe 2010, Chikanishi 2010, Sakaidani 2012, Ruan 2012, Tvaroska 2012, Shen 2012, Iwashita 2012, Jiang 2012, Lazarus 2012, Lazarus 2011, Xu 2012, Liu 2012, Alfaro 2012, Trapannone 2016b, She 2019, Ghirardello 2018, Xing 2018, Constable 2017, Levine 2018, Darabedian 2018, Joiner 2019, Sacoman 2017, Cao 2019, Wang 2017, Seo 2016]
- O-GlcNAc transferase OGT; Homo sapiens [Andrali 2005]
- O-GlcNAc-transferase; Homo sapiens, Mus musculus, Rattus norvegicus [Dieckmann-Schuppert 1993, Cheung 2008, Gawlowski 2012]
- O-GlcNAcase; Chlorocebus aethiops [Zachara 2004]
- O-glycosylated protein p135; Rattus norvegicus [Konrad 2001]
- O-linked beta-N-acetylglucosamine transferase; Rattus norvegicus, Homo sapiens, Mus musculus, Bos taurus [Maerz 2006, Whelan 2008, Zhang 2012, Capotosti 2011, Iwashita 2012, Lazarus 2012]
- O-linked beta-N-acetylglucosaminyltransferase; Mus musculus, Homo sapiens, Rattus norvegicus [Cheung 2008]
- O-linked GlcNAc transferase; Homo sapiens, Arabidopsis thaliana, Rhodobacter sp., Rattus norvegicus, Mus musculus, Oryctolagus cuniculus, Caenorhabditis elegans [Roos 2000, Lubas 2000, Hanover 2003, Zhang 2009, Lubas 1997]
- O-linked N-acetylglucosamine transferase; Homo sapiens, Rattus norvegicus, Mus musculus, Arabidopsis thaliana [Andrali 2005, Hanover 2003, Akimoto 1999, Hartweck 2002, Jiang 2012, Liu 2012, She 2019, Martin 2018]
- O-linked N-acetylglucosaminyltransferase; Homo sapiens [Lazarus 2005, Golks 2007, Lazarus 2006, Taylor 2008]
- O-N-acetylglucosamine (O-GlcNAc) transferase; Homo sapiens [She 2019]
- OGT; Rattus norvegicus, Homo sapiens, Arabidopsis thaliana, Rhodobacter sp., Chlorocebus aethiops, Nicotiana benthamiana, Xanthomonas campestris, Mus musculus, Danio rerio, Bos taurus, Xanthomonas campestris pv. campestris, Oryctolagus cuniculus, Caenorhabditis elegans [Kreppel 1997, Roos 2000, Lubas 2000, Konrad 2001, Andrali 2005, Zachara 2004, Wells 2004, Lazarus 2005, Chen 2005, Maerz 2006, Dehennaut 2008, Clarke 2008, Whelan 2008, Martinez-Fleites 2008, Hanover 2003, Yang 2010, Zhang 2009, Webster 2009, Akimoto 1999, Golks 2007, Hartweck 2002, Lazarus 2006, Gross 2005, Kreppel 1999, Gao 2001]
- OGT; further papers [Iyer 2003, Cheung 2008, Taylor 2008, Okuyama 2003, Caldwell 2010, Dorfmueller 2011, Dorfmueller 2010, Lubas 1997, Sakabe 2010, Zhang 2012, Chikanishi 2010, Ruan 2012, Capotosti 2011, Tvaroska 2012, Shen 2012, Iwashita 2012, Jiang 2012, Lazarus 2012, Lazarus 2011, Xu 2012, Liu 2012, Alfaro 2012, Borodkin 2014, Trapannone 2016b, She 2019]
- OGT; further papers [Ghirardello 2018, Martin 2018, Levine 2018, Joiner 2019, Cao 2019, Wang 2017, Seo 2016]
- OGT p110; Rattus norvegicus, Homo sapiens [Maerz 2006]
- OGT protein; Rattus norvegicus, Homo sapiens [Akimoto 1999, Sakabe 2010]
- ogta (formerly known as copy I, ogt gene name, Danio rerio has two ogt genes, encoding six different enzymatic isoforms that are expressed maternally and zygotically); Danio rerio [Webster 2009]
- OGTase; Rattus norvegicus [Akimoto 2003, Akimoto 2001]
- OGTase protein; Rattus norvegicus [Akimoto 2003]
- ogtb (formerly known as copy II, ogt gene name, Danio rerio has two ogt genes, encoding six different enzymatic isoforms that are expressed maternally and zygotically); Danio rerio [Webster 2009]
- p135; Rattus norvegicus [Konrad 2001]
- Protein SECRET AGENT; Arabidopsis thaliana [Xing 2018]
- SEC; Arabidopsis thaliana [Scott 2006, Hartweck 2002, Xing 2018]
- SEC (SEC protein is more similar to animal OGTs than to SPY. SEC and SPY have an overlapping and essential function during embryogenesis); Arabidopsis thaliana [Chen 2005]
- SECRET AGENT; Arabidopsis thaliana [Chen 2005, Scott 2006]
- SECRET AGENT (SEC, protein is similar to animal O-linked N-acetylglucosamine transferase (OGT)); Arabidopsis thaliana [Hartweck 2002]
- sOGT (containing 2 tetratricopeptide repeats); Homo sapiens [Hanover 2003]
- sOGT (isoform); Homo sapiens [Lazarus 2006]
- sOGT (splice variant); Homo sapiens [Gross 2005]
- spindly; Arabidopsis thaliana [Chen 2005, Scott 2006]
- spindly (SPY, protein is similar to animal O-linked N-acetylglucosamine transferase (OGT)); Arabidopsis thaliana [Hartweck 2002]
- SPY; Arabidopsis thaliana [Roos 2000, Scott 2006, Hartweck 2002]
- SPY (SPY shows the same level of similarity with SEC and animal OGTs. SEC and SPY have an overlapping and essential function during embryogenesis); Arabidopsis thaliana [Chen 2005]
- super sex combs; Drosophila melanogaster [Mariappa 2015]
- Sxc; Drosophila melanogaster [Mariappa 2015]
- Synpcc7942_0051; Synechococcus elongatus [Sokol 2015]
- transferase OGT; Homo sapiens [Golks 2007]
- UDP-GlcNAc: polypeptide O-N-acetylglucosaminyltransferase; Rattus norvegicus [Akimoto 2001]
- UDP-GlcNAc:polypeptidyl transferase; Homo sapiens, Xanthomonas campestris [Martinez-Fleites 2008]
- UDP-N-acetylglucosaminyl transferase; Rattus norvegicus [Okuyama 2003]
- uridine diphosphate-N-acetyl-D-glucosamine:polypeptidyltransferase; Homo sapiens [Shen 2012]
- uridine diphospho-N-acetylglucosamine:polypeptide beta-N-acetylaminyltransferase; Homo sapiens [Tvaroska 2012]
- uridine diphospho-N-acetylglucosamine:polypeptide beta-N-acetylglucosaminyltransferase; Rattus norvegicus [Haltiwanger 1992]
- XcOGT; Xanthomonas campestris [Clarke 2008, Martinez-Fleites 2008]
- XcOGT (hOGT homologue); Xanthomonas campestris pv. campestris [Dorfmueller 2010]
- XcOGT protein; Xanthomonas campestris pv. campestris [Dorfmueller 2010]

References:
[Haltiwanger 1992] Haltiwanger, R.S.; Blomberg, M.A.; Hart, G.W. Glycosylation of nuclear and cytoplasmic proteins. Purification and characterization of a uridine diphospho-N-acetylglucosamine:polypeptide beta-N-acetylglucosaminyltransferase (1992), J. Biol. Chem., 267, 9005-9013.
[Kreppel 1997] Kreppel, L.K.; Blomberg, M.A.; Hart, G.W. Dynamic glycosylation of nuclear and cytosolic proteins. Cloning and characterization of a unique O-GlcNAc transferase with multiple tetratricopeptide repeats (1997), J. Biol. Chem., 272, 9308-9315.
[Roos 2000] Roos, M.D.; Hanover, J.A. Structure of O-linked GlcNAc transferase: Mediator of glycan-dependent signaling (2000), Biochem. Biophys. Res. Commun., 271, 275-280.
[Lubas 2000] Lubas, W.A.; Hanover, J.A. Functional expression of O-linked GlcNAc transferase: domain structure and substrate specificity (2000), J. Biol. Chem., 275, 10983-10988.
[Konrad 2001] Konrad, R.J.; Tolar, J.F.; Hale, J.E.; Knierman, M.D.; Becker, G.W.; Kudlow, J.E. Purification of the O-glycosylated protein p135 and identification as O-GlcNAc transferase (2001), Biochem. Biophys. Res. Commun., 288, 1136-1140.
[Andrali 2005] Andrali, S.S.; Marz, P.; Ozcan, S. Ataxin-10 interacts with O-GlcNAc transferase OGT in pancreatic beta cells (2005), Biochem. Biophys. Res. Commun., 337, 149-153.
[Akimoto 2003] Akimoto, Y.; Comer, F.I.; Cole, R.N.; Kudo, A.; Kawakami, H.; Hirano, H.; Hart, G.W. Localization of the O-GlcNAc transferase and O-GlcNAc-modified proteins in rat cerebellar cortex (2003), Brain Res., 966, 194-205.
[Zachara 2004] Zachara, N.E.; O'Donnell, N.; Cheung, W.D.; Mercer, J.J.; Marth, J.D.; Hart, G.W. Dynamic O-GlcNAc modification of nucleocytoplasmic proteins in response to stress: A survival response of mammalian cells (2004), J. Biol. Chem., 279, 30133-30142.
[Wells 2004] Wells, L.; Kreppel, L.K.; Comer, F.I.; Wadzinski, B.E.; Hart, G.W. O-GlcNAc transferase is in a functional complex with protein phosphatase 1 catalytic subunits (2004), J. Biol. Chem., 279, 38466-38470.
[Lazarus 2005] Lazarus, B.D.; Roos, M.D.; Hanover, J.A. Mutational analysis of the catalytic domain of O-linked N-acetylglucosaminyl transferase (2005), J. Biol. Chem., 280, 35537-35544.
[Chen 2005] Chen, D.; Juarez, S.; Hartweck, L.; Alamillo, J.M.; Simon-Mateo, C.; Perez, J.J.; Fernandez-Fernandez, M.R.; Olszewski, N.E.; Garcia, J.A. Identification of secret agent as the O-GlcNAc transferase that participates in Plum pox virus infection (2005), J. Virol., 79, 9381-9387.
[Scott 2006] Scott, C.L.; Hartweck, L.M.; de Jesus Perez, J.; Chen, D.; Garcia, J.A.; Olszewski, N.E. SECRET AGENT, an Arabidopsis thaliana O-GlcNAc transferase, modifies the Plum pox virus capsid protein (2006), FEBS Lett., 580, 5829-5835.
[Maerz 2006] Maerz, P.; Stetefeld, J.; Bendfeldt, K.; Nitsch, C.; Reinstein, J.; Shoeman, R.L.; Dimitriades-Schmutz, B.; Schwager, M.; Leiser, D.; Ozcan, S.; Otten, U.; Ozbek, S. Ataxin-10 interacts with O-linked beta-N-acetylglucosamine transferase in the brain (2006), J. Biol. Chem., 281, 20263-20270.
[Dehennaut 2008] Dehennaut, V.; Hanoulle, X.; Bodart, J.F.; Vilain, J.P.; Michalski, J.C.; Landrieu, I.; Lippens, G.; Lefebvre, T. Microinjection of recombinant O-GlcNAc transferase potentiates Xenopus oocytes M-phase entry (2008), Biochem. Biophys. Res. Commun., 369, 539-546.
[Clarke 2008] Clarke, A.J.; Hurtado-Guerrero, R.; Pathak, S.; Schuettelkopf, A.W.; Borodkin, V.; Shepherd, S.M.; Ibrahim, A.F.; van Aalten, D.M. Structural insights into mechanism and specificity of O-GlcNAc transferase (2008), EMBO J., 27, 2780-2788.
[Whelan 2008] Whelan, S.A.; Lane, M.D.; Hart, G.W. Regulation of the O-linked beta-N-acetylglucosamine transferase by insulin signaling (2008), J. Biol. Chem., 283, 21411-21417.
[Martinez-Fleites 2008] Martinez-Fleites, C.; Macauley, M.S.; He, Y.; Shen, D.L.; Vocadlo, D.J.; Davies, G.J. Structure of an O-GlcNAc transferase homolog provides insight into intracellular glycosylation (2008), Nat. Struct. Mol. Biol., 15, 764-765.
[Akimoto 2001] Akimoto, Y.; Kreppel, L.K.; Hirano, H.; Hart, G.W. Hyperglycemia and the O-GlcNAc transferase in rat aortic smooth muscle cells: elevated expression and altered patterns of O-GlcNAcylation (2001), Arch. Biochem. Biophys., 389, 166-175.
[Hanover 2003] Hanover, J.A.; Yu, S.; Lubas, W.B.; Shin, S.H.; Ragano-Caracciola, M.; Kochran, J.; Love, D.C. Mitochondrial and nucleocytoplasmic isoforms of O-linked GlcNAc transferase encoded by a single mammalian gene (2003), Arch. Biochem. Biophys., 409, 287-297.
[Yang 2010] Yang, W.H.; Park, S.Y.; Ji, S.; Kang, J.G.; Kim, J.-E.; Song, H.; Mook-Jung, I.; Choe, K.-M.; Cho, J.W. O-GlcNAcylation regulates hyperglycemia-induced GPX1 activation (2010), Biochem. Biophys. Res. Commun., 391, 756-761.
[Zhang 2009] Zhang, L.; Ren, F.; Li, J.; Ma, X.; Wang, P. A modified coupled enzyme method for O-linked GlcNAc transferase activity assay (2009), Biol. Proced. Online, 11, 170-183.
[Webster 2009] Webster, D.M.; Teo, C.F.; Sun, Y.; Wloga, D.; Gay, S.; Klonowski, K.D.; Wells, L.; Dougan, S.T. O-GlcNAc modifications regulate cell survival and epiboly during zebrafish development (2009), BMC Dev. Biol., 9, 28.
[Akimoto 1999] Akimoto, Y.; Kreppel, L.K.; Hirano, H.; Hart, G.W. Localization of the O-linked N-acetylglucosamine transferase in rat pancreas (1999), Diabetes, 48, 2407-2413.
[Golks 2007] Golks, A.; Tran, T.T.; Goetschy, J.F.; Guerini, D. Requirement for O-linked N-acetylglucosaminyltransferase in lymphocytes activation (2007), EMBO J., 26, 4368-4379.
[Dieckmann-Schuppert 1993] Dieckmann-Schuppert, A.; Bause, E.; Schwarz, R.T. Studies on O-glycans of Plasmodium-falciparum-infected human erythrocytes. Evidence for O-GlcNAc and O-GlcNAc-transferase in malaria parasites (1993), Eur. J. Biochem., 216, 779-788.
[Hartweck 2002] Hartweck, L.M.; Scott, C.L.; Olszewski, N.E. Two O-linked N-acetylglucosamine transferase genes of Arabidopsis thaliana L. Heynh. have overlapping functions necessary for gamete and seed development (2002), Genetics, 161, 1279-1291.
[Lazarus 2006] Lazarus, B.D.; Love, D.C.; Hanover, J.A. Recombinant O-GlcNAc transferase isoforms: identification of O-GlcNAcase, yes tyrosine kinase, and tau as isoform-specific substrates (2006), Glycobiology, 16, 415-421.
[Lima 2010] Lima, V.V.; Giachini, F.R.; Carneiro, F.S.; Carneiro, Z.N.; Saleh, M.A.; Pollock, D.M.; Fortes, Z.B.; Carvalho, M.H.; Ergul, A.; Webb, R.C.; Tostes, R.C. O-GlcNAcylation contributes to augmented vascular reactivity induced by endothelin 1 (2010), Hypertension, 55, 180-188.
[Gross 2005] Gross, B.J.; Kraybill, B.C.; Walker, S. Discovery of O-GlcNAc transferase inhibitors (2005), J. Am. Chem. Soc., 127, 14588-14589.
[Kreppel 1999] Kreppel, L.K.; Hart, G.W. Regulation of a cytosolic and nuclear O-GlcNAc transferase. Role of the tetratricopeptide repeats (1999), J. Biol. Chem., 274, 32015-32022.
[Gao 2001] Gao, Y.; Wells, L.; Comer, F.I.; Parker, G.J.; Hart, G.W. Dynamic O-glycosylation of nuclear and cytosolic proteins: cloning and characterization of a neutral, cytosolic beta-N-acetylglucosaminidase from human brain (2001), J. Biol. Chem., 276, 9838-9845.
[Iyer 2003] Iyer, S.P.; Hart, G.W. Roles of the tetratricopeptide repeat domain in O-GlcNAc transferase targeting and protein substrate specificity (2003), J. Biol. Chem., 278, 24608-24616.
[Cheung 2008] Cheung, W.D.; Sakabe, K.; Housley, M.P.; Dias, W.B.; Hart, G.W. O-linked beta-N-acetylglucosaminyltransferase substrate specificity is regulated by myosin phosphatase targeting and other interacting proteins (2008), J. Biol. Chem., 283, 33935-33941.
[Taylor 2008] Taylor, R.P.; Parker, G.J.; Hazel, M.W.; Soesanto, Y.; Fuller, W.; Yazzie, M.J.; McClain, D.A. Glucose deprivation stimulates O-GlcNAc modification of proteins through up-regulation of O-linked N-acetylglucosaminyltransferase (2008), J. Biol. Chem., 283, 6050-6057.
[Okuyama 2003] Okuyama, R.; Marshall, S. UDP-N-acetylglucosaminyl transferase (OGT) in brain tissue: temperature sensitivity and subcellular distribution of cytosolic and nuclear enzyme (2003), J. Neurochem., 86, 1271-1280.
[Caldwell 2010] Caldwell, S.A.; Jackson, S.R.; Shahriari, K.S.; Lynch, T.P.; Sethi, G.; Walker, S.; Vosseller, K.; Reginato, M.J. Nutrient sensor O-GlcNAc transferase regulates breast cancer tumorigenesis through targeting of the oncogenic transcription factor FoxM1 (2010), Oncogene, 29, 2831-2842.
[Dorfmueller 2011] Dorfmueller, H.C.; Borodkin, V.S.; Blair, D.E.; Pathak, S.; Navratilova, I.; van Aalten, D.M. Substrate and product analogues as human O-GlcNAc transferase inhibitors (2011), Amino Acids, 40, 781-972.
[Dorfmueller 2010] Dorfmueller, H.C.; Borodkin, V.S.; Blair, D.E.; Pathak, S.; Navratilova, I.; van Aalten, D.M. Substrate and product analogues as human O-GlcNAc transferase inhibitors (2010), Amino Acids, 40, 781-792.
[Lubas 1997] Lubas, W.A.; Frank, D.W.; Krause, M.; Hanover, J.A. O-Linked GlcNAc transferase is a conserved nucleocytoplasmic protein containing tetratricopeptide repeats (1997), J. Biol. Chem., 272, 9316-9324.
[Sakabe 2010] Sakabe, K.; Hart, G.W. O-GlcNAc transferase regulates mitotic chromatin dynamics (2010), J. Biol. Chem., 285, 34460-34468.
[Zhang 2012] Zhang, F.; Snead, C.M.; Catravas, J.D. Hsp90 regulates O-linked beta-N-acetylglucosamine transferase: a novel mechanism of modulation of protein O-linked beta-N-acetylglucosamine modification in endothelial cells (2012), Am. J. Physiol. Cell Physiol., 302, C1786-C1796.
[Chikanishi 2010] Chikanishi, T.; Fujiki, R.; Hashiba, W.; Sekine, H.; Yokoyama, A.; Kato, S. Glucose-induced expression of MIP-1 genes requires O-GlcNAc transferase in monocytes (2010), Biochem. Biophys. Res. Commun., 394, 865-870.
[Sakaidani 2012] Sakaidani, Y.; Ichiyanagi, N.; Saito, C.; Nomura, T.; Ito, M.; Nishio, Y.; Nadano, D.; Matsuda, T.; Furukawa, K.; Okajima, T. O-linked-N-acetylglucosamine modification of mammalian Notch receptors by an atypical O-GlcNAc transferase Eogt1 (2012), Biochem. Biophys. Res. Commun., 419, 14-19.
[Ruan 2012] Ruan, H.B.; Han, X.; Li, M.D.; Singh, J.P.; Qian, K.; Azarhoush, S.; Zhao, L.; Bennett, A.M.; Samuel, V.T.; Wu, J.; Yates, J.R.; Yang, X. O-GlcNAc transferase/host cell factor C1 complex regulates gluconeogenesis by modulating PGC-1alpha stability (2012), Cell Metab., 16, 226-237.
[Capotosti 2011] Capotosti, F.; Guernier, S.; Lammers, F.; Waridel, P.; Cai, Y.; Jin, J.; Conaway, J.W.; Conaway, R.C.; Herr, W. O-GlcNAc transferase catalyzes site-specific proteolysis of HCF-1 (2011), Cell, 144, 376-388.
[Tvaroska 2012] Tvaroska, I.; Kozmon, S.; Wimmerova, M.; Koca, J. Substrate-assisted catalytic mechanism of O-GlcNAc transferase discovered by quantum mechanics/molecular mechanics investigation (2012), J. Am. Chem. Soc., 134, 15563-15571.
[Shen 2012] Shen, D.L.; Gloster, T.M.; Yuzwa, S.A.; Vocadlo, D.J. Insights into O-linked N-acetylglucosamine (O-GlcNAc) processing and dynamics through kinetic analysis of O-GlcNAc transferase and O-GlcNAcase activity on protein substrates (2012), J. Biol. Chem., 287, 15395-15408.
[Gawlowski 2012] Gawlowski, T.; Suarez, J.; Scott, B.; Torres-Gonzalez, M.; Wang, H.; Schwappacher, R.; Han, X.; Yates, J.R.; Hoshijima, M.; Dillmann, W. Modulation of dynamin-related protein 1 (DRP1) function by increased O-linked-beta-N-acetylglucosamine modification (O-GlcNAc) in cardiac myocytes (2012), J. Biol. Chem., 287, 30024-30034.
[Iwashita 2012] Iwashita, Y.; Fukuchi, N.; Waki, M.; Hayashi, K.; Tahira, T. Genome-wide repression of NF-kappaB target genes by transcription factor MIBP1 and its modulation by O-linked beta-N-acetylglucosamine (O-GlcNAc) transferase (2012), J. Biol. Chem., 287, 9887-9900.
[Jiang 2012] Jiang, J.; Lazarus, M.B.; Pasquina, L.; Sliz, P.; Walker, S. A neutral diphosphate mimic crosslinks the active site of human O-GlcNAc transferase (2012), Nat. Chem. Biol., 8, 72-77.
[Lazarus 2012] Lazarus, M.B.; Jiang, J.; Gloster, T.M.; Zandberg, W.F.; Whitworth, G.E.; Vocadlo, D.J.; Walker, S. Structural snapshots of the reaction coordinate for O-GlcNAc transferase (2012), Nat. Chem. Biol., 8, 966-968.
[Lazarus 2011] Lazarus, M.; Nam, Y.; Jiang, J.; Sliz, P.; Walker, S. Structure of human O-GlcNAc transferase and its complex with a peptide substrate (2011), Nature, 469, 564-569.
[Xu 2012] Xu, J.; Wang, S.; Viollet, B.; Zou, M.H. Regulation of the proteasome by AMPK in endothelial cells: the role of O-GlcNAc transferase (OGT) (2012), PLoS ONE, 7, e36717.
[Liu 2012] Liu, Y.; Li, X.; Yu, Y.; Shi, J.; Liang, Z.; Run, X.; Li, Y.; Dai, C.L.; Grundke-Iqbal, I.; Iqbal, K.; Liu, F.; Gong, C.X. Developmental regulation of protein O-GlcNAcylation, O-GlcNAc transferase, and O-GlcNAcase in mammalian brain (2012), PLoS ONE, 7, e43724.
[Alfaro 2012] Alfaro, J.F.; Gong, C.X.; Monroe, M.E.; Aldrich, J.T.; Clauss, T.R.; Purvine, S.O.; Wang, Z.; Camp, D.G.; Shabanowitz, J.; Stanley, P.; Hart, G.W.; Hunt, D.F.; Yang, F.; Smith, R.D. Tandem mass spectrometry identifies many mouse brain O-GlcNAcylated proteins including EGF domain-specific O-GlcNAc transferase targets (2012), Proc. Natl. Acad. Sci. USA, 109, 7280-7285.
[Borodkin 2014] Borodkin, V.S.; Schimpl, M.; Gundogdu, M.; Rafie, K.; Dorfmueller, H.C.; Robinson, D.A.; van Aalten, D.M. Bisubstrate UDP-peptide conjugates as human O-GlcNAc transferase inhibitors (2014), Biochem. J., 457, 497-502.
[Kim 2014] Kim, E.J.; Abramowitz, L.K.; Bond, M.R.; Love, D.C.; Kang, D.W.; Leucke, H.F.; Kang, D.W.; Ahn, J.S.; Hanover, J.A. Versatile O-GlcNAc transferase assay for high-throughput identification of enzyme variants, substrates, and inhibitors (2014), Bioconjug. Chem., 25, 1025-1030.
[Liu 2014] Liu, X.; Li, L.; Wang, Y.; Yan, H.; Ma, X.; Wang, P.G.; Zhang, L. A peptide panel investigation reveals the acceptor specificity of O-GlcNAc transferase (2014), FASEB J., 28, 3362-3372.
[Sokol 2015] Sokol, K.A.; Olszewski, N.E. The putative eukaryote-like O-GlcNAc transferase of the cyanobacterium Synechococcus elongatus PCC 7942 hydrolyzes UDP-GlcNAc and is involved in multiple cellular processes (2015), J. Bacteriol., 197, 354-361.
[Shi 2014] Shi, W.W.; Jiang, Y.L.; Zhu, F.; Yang, Y.H.; Shao, Q.Y.; Yang, H.B.; Ren, Y.M.; Wu, H.; Chen, Y.; Zhou, C.Z. Structure of a novel O-linked N-acetyl-D-glucosamine (O-GlcNAc) transferase, GtfA, reveals insights into the glycosylation of pneumococcal serine-rich repeat adhesins (2014), J. Biol. Chem., 289, 20898-20907.
[Rodriguez 2015] Rodriguez, A.C.; Yu, S.H.; Li, B.; Zegzouti, H.; Kohler, J.J. Enhanced transfer of a photocross-linking N-acetylglucosamine (GlcNAc) analog by an O-GlcNAc transferase mutant with converted substrate specificity (2015), J. Biol. Chem., 290, 22638-22648.
[Kumari 2015] Kumari, M.; Kozmon, S.; Kulhanek, P.; Stepan, J.; Tvaroska, I.; Koca, J. Exploring reaction pathways for O-GlcNAc transferase catalysis. A string method study (2015), J. Phys. Chem. B, 119, 4371-4381.
[Pathak 2015] Pathak, S.; Alonso, J.; Schimpl, M.; Rafie, K.; Blair, D.; Borodkin, V.; Schttelkopf, A.; Albarbarawi, O.; Van Aalten, D. The active site of O-GlcNAc transferase imposes constraints on substrate sequence (2015), Nat. Struct. Mol. Biol., 22, 744-749.
[Mariappa 2015] Mariappa, D.; Zheng, X.; Schimpl, M.; Raimi, O.; Ferenbach, A.; Müller, H.; Van Aalten, D. Dual functionality of O-GlcNAc transferase is required for Drosophila development (2015), Open Biology, 5, 15023.
[Shi 2016] Shi, J.; Sharif, S.; Ruijtenbeek, R.; Pieters, R.J. Activity based high-throughput screening for novel O-GlcNAc transferase substrates using a dynamic peptide microarray (2016), PLoS ONE, 11, e0151085.
[Mueller 2013] Mueller, R.; Jenny, A.; Stanley, P. The EGF repeat-specific O-GlcNAc-transferase Eogt interacts with notch signaling and pyrimidine metabolism pathways in Drosophila (2013), PLoS ONE, 8, e62835.
[Trapannone 2016b] Trapannone, R.; Rafie, K.; van Aalten, D.M. O-GlcNAc transferase inhibitors current tools and future challenges (2016), Biochem. Soc. Trans., 44, 88-93 .
[She 2019] She, N.; Zhao, Y.; Hao, J.; Xie, S.; Wang, C. Uridine diphosphate release mechanism in O-N-acetylglucosamine (O-GlcNAc) transferase catalysis (2019), Biochim. Biophys. Acta Gen. Subj., 1863, 609-622 .
[Ghirardello 2018] Ghirardello, M.; Perrone, D.; Chinaglia, N.; Sadaba, D.; Delso, I.; Tejero, T.; Marchesi, E.; Fogagnolo, M.; Rafie, K.; van Aalten, D.M.F.; Merino, P. UDP-GlcNAc analogues as inhibitors of O-GlcNAc transferase (OGT) spectroscopic, computational, and biological studies (2018), Chemistry, 24, 7264-7272 .
[Xing 2018] Xing, L.; Liu, Y.; Xu, S.; Xiao, J.; Wang, B.; Deng, H.; Lu, Z.; Xu, Y.; Chong, K. Arabidopsis O-GlcNAc transferase SEC activates histone methyltransferase ATX1 to regulate flowering (2018), EMBO J., 37, e98115 .
[Constable 2017] Constable, S.; Lim, J.M.; Vaidyanathan, K.; Wells, L. O-GlcNAc transferase regulates transcriptional activity of human Oct4 (2017), Glycobiology, 27, 927-937 .
[Martin 2018] Martin, S.E.S.; Tan, Z.W.; Itkonen, H.M.; Duveau, D.Y.; Paulo, J.A.; Janetzko, J.; Boutz, P.L.; Toerk, L.; Moss, F.A.; Thomas, C.J.; Gygi, S.P.; Lazarus, M.B.; Walker, S. Structure-based evolution of low nanomolar O-GlcNAc transferase inhibitors (2018), J. Am. Chem. Soc., 140, 13542-13545 .
[Levine 2018] Levine, Z.G.; Fan, C.; Melicher, M.S.; Orman, M.; Benjamin, T.; Walker, S. O-GlcNAc transferase recognizes protein substrates using an asparagine ladder in the tetratricopeptide repeat (TPR) superhelix (2018), J. Am. Chem. Soc., 140, 3510-3513 .
[Darabedian 2018] Darabedian, N.; Gao, J.; Chuh, K.N.; Woo, C.M.; Pratt, M.R. The metabolic chemical reporter 6-azido-6-deoxy-glucose further reveals the substrate promiscuity of O-GlcNAc transferase and catalyzes the discovery of intracellular protein modification by O-glucose (2018), J. Am. Chem. Soc., 140, 7092-7100 .
[Joiner 2019] Joiner, C.M.; Levine, Z.G.; Aonbangkhen, C.; Woo, C.M.; Walker, S. Aspartate residues far from the active site drive O-GlcNAc transferase substrate selection (2019), J. Am. Chem. Soc., 141, 12974-12978 .
[Sacoman 2017] Sacoman, J.L.; Dagda, R.Y.; Burnham-Marusich, A.R.; Dagda, R.K.; Berninsone, P.M. Mitochondrial O-GlcNAc transferase (mOGT) regulates mitochondrial structure, function, and survival in HeLa cells (2017), J. Biol. Chem., 292, 4499-4518 .
[Alam 2020] Alam, S.M.D.; Tsukamoto, Y.; Ogawa, M.; Senoo, Y.; Ikeda, K.; Tashima, Y.; Takeuchi, H.; Okajima, T. N-Glycans on EGF domain-specific O-GlcNAc transferase (EOGT) facilitate EOGT maturation and peripheral endoplasmic reticulum localization (2020), J. Biol. Chem., 295, 8560-8574 .
[Cao 2019] Cao, B.; Duan, M.; Xing, Y.; Liu, C.; Yang, F.; Li, Y.; Yang, T.; Wei, Y.; Gao, Q.; Jiang, J. O-GlcNAc transferase activates stem-like cell potential in hepatocarcinoma through O-GlcNAcylation of eukaryotic initiation factor 4E (2019), J. Cell. Mol. Med., 23, 2384-2398 .
[Wang 2017] Wang, Y.; Zhu, J.; Zhang, L. Discovery of cell-permeable O-GlcNAc transferase inhibitors via tethering in situ click chemistry (2017), J. Med. Chem., 60, 263-272 .
[Seo 2016] Seo, H.G.; Kim, H.B.; Kang, M.J.; Ryum, J.H.; Yi, E.C.; Cho, J.W. Identification of the nuclear localisation signal of O-GlcNAc transferase and its nuclear import regulation (2016), Sci. Rep., 6, 34614 .